Olfr1183 (MGI:MGI:3031017)
GO-CAM causal activity model. Organism: Mus musculus.

Annotated activities:
- Or4c31 acts causally upstream of or within G protein-coupled receptor signaling pathway [PMID 14611657]
- Or4c31 acts causally upstream of or within sensory perception of smell [PMID 14611657]
- Or4c31 has olfactory receptor activity [PMID 14611657]
Other statements:
- Or4c31 (located in membrane) [PMID 14611657]